Organism: Homo sapiens
Category: Drug Action

Compounds and other labels in the diagram:
Acamprosate

Pathway: Acamprosate Drug Metabolism Action Pathway (PW144772)